(25R)-3alpha,7alpha,12alpha-Trihydroxy-5beta-cholestan-26-oyl-CoA (cpd11262) in ModelSEED biochemistry

formula C48H76N7O20P3S, charge -4, mass 1196.0; SMILES C[C@H](CCC[C@@H](C)[C@H]1CC[C@H]2[C@@H]3[C@H](O)C[C@@H]4C[C@H](O)CC[C@]4(C)[C@H]3C[C@H](O)[C@]12C)C(=O)SCCNC(=O)CCNC(=O)[C@H](O)C(C)(C)COP(=O)([O-])OP(=O)([O-])OC[C@H]1O[C@@H](n2cnc3c(N)ncnc32)[C@H](O)[C@@H]1OP(=O)([O-])[O-]; InChIKey MNYDLIUNNOCPHG-FJWDCHQMSA-J

Synonyms: (25R)-3alpha,7alpha,12alpha-trihydroxy-5beta-cholestanoyl-CoA; (25R)-trihydroxy-5beta-cholestanoyl-CoA; 3alpha,7alpha,12alpha-trihydroxy-5beta-cholestanoyl-CoA

KEGG C15613; MetaCyc CPD-71

Formed in:
- ATP + CoA + 3alpha,7alpha,12alpha-Trihydroxy-5beta-cholestanate <=> PPi + AMP + (25R)-3alpha,7alpha,12alpha-Trihydroxy-5beta-cholestan-26-oyl-CoA (rxn14296, EC 6.2.1.7)
- FADH2 + 3alpha,7alpha,12alpha-Trihydroxy-5beta-cholest-24-enoyl-CoA => FAD + (25R)-3alpha,7alpha,12alpha-Trihydroxy-5beta-cholestan-26-oyl-CoA (rxn15479, EC 1.3.99.-)
Consumed in:
- H2O + (25R)-3alpha,7alpha,12alpha-Trihydroxy-5beta-cholestan-26-oyl-CoA + A <=> (24R,25R)-3alpha,7alpha,12alpha,24-Tetrahydroxy-5beta-cholestan-26- oyl-CoA + AH2 (rxn07253, EC 1.17.99.3)
- (25R)-3alpha,7alpha,12alpha-Trihydroxy-5beta-cholestan-26-oyl-CoA <=> (25S)-3alpha,7alpha,12alpha-Trihydroxy-5beta-cholestan-26-oyl-CoA (rxn14311, EC 5.1.99.4)
- H2O + (25R)-3alpha,7alpha,12alpha-Trihydroxy-5beta-cholestan-26-oyl-CoA + Acceptor <=> (24R)-hydroxy,(25R)-trihydroxycholestanoyl-CoA + Donor-H2 (rxn17195, EC 1.17.99.3)